Type: protein
Organism: Homo sapiens

Curated causal relations that act on it:
1. PRKACA (cAMP-dependent protein kinase catalytic subunit alpha) down-regulates [this protein] by phosphorylation at Ser458 (GKANRQVsITGFFQR).
  Evidence (PMID 22148433; Homo sapiens): In this study, we identified s458, located in the pcna-interacting protein (pip-box) motif of p68, as a phosphorylation site for pka. Phosphomimetic mutation of s458 resulted in a decrease in p68 affinity for pcna as well as the processivity of pol _.

Regulated entity: POLD3
Identifier: Q15054
Protein name: DNA polymerase delta subunit 3